MX1: pathway-derived functional interactions
Reactome functional interaction network. Organism: Homo sapiens.

MX1 is acted on by [expression control] STAT1, STAT2.